Organism: Methylobacillus flagellatus (strain ATCC 51484 / DSM 6875 / VKM B-1610 / KT)

Member: Thiazole synthase, gene thiG (Mfla_2637), UniProt Q1GXY7, EC 2.8.1.10
  [ThiS sulfur-carrier protein]-C-terminal-Gly-aminoethanethioate + 2-iminoacetate + 1-deoxy-D-xylulose 5-phosphate = [ThiS sulfur-carrier protein]-C-terminal Gly-Gly + 2-[(2R,5Z)-2-carboxy-4-methylthiazol-5(2H)-ylidene]ethyl phosphate + 2 H2O + H(+) [RHEA:26297]
  Location: Cytoplasm
  Evidence for the pathway: by sequence model

Sub-pathway: thiamine phosphate from 4-amino-2-methyl-5-diphosphomethylpyrimidine and 4-methyl-5-(2-phosphoethyl)-thiazole
Step 1 of 1: Thiamine-phosphate synthase, gene thiE (Mfla_2663), UniProt Q1GXW1, EC 2.5.1.3
  2-[(2R,5Z)-2-carboxy-4-methylthiazol-5(2H)-ylidene]ethyl phosphate + 4-amino-2-methyl-5-(diphosphooxymethyl)pyrimidine + 2 H(+) = thiamine phosphate + CO2 + diphosphate [RHEA:47844]
  2-(2-carboxy-4-methylthiazol-5-yl)ethyl phosphate + 4-amino-2-methyl-5-(diphosphooxymethyl)pyrimidine + 2 H(+) = thiamine phosphate + CO2 + diphosphate [RHEA:47848]
  4-methyl-5-(2-phosphooxyethyl)-thiazole + 4-amino-2-methyl-5-(diphosphooxymethyl)pyrimidine + H(+) = thiamine phosphate + diphosphate [RHEA:22328]
  Cofactors: Mg(2+)
  Function: Condenses 4-methyl-5-(beta-hydroxyethyl)thiazole monophosphate (THZ-P) and 2-methyl-4-amino-5-hydroxymethyl pyrimidine pyrophosphate (HMP-PP) to form thiamine monophosphate (TMP).
  Evidence for the pathway: by sequence model

Pathway: thiamine diphosphate biosynthesis (cofactor biosynthesis) in Methylobacillus flagellatus (strain ATCC 51484 / DSM 6875 / VKM B-1610 / KT).
